Ccnl1 (MGI:MGI:1922664)
Organism: Mus musculus
Type: Gene Ontology causal activity model

Other statements:
- Ccnl1 (located in nucleus) [sequence orthology: GO_REF:0000008]
- Ccnl1 (part of transcription elongation factor complex) [sequence orthology: PMID 11683997]